Achalasia Addisonianism Alacrima syndrome
KEGG disease H00257
Also called: Triple A syndrome; Allgrove syndrome
Category: Endocrine and metabolic disease

Achalasia-Addisonianism-Alacrima (AAA) syndrome, also known as triple-A syndrome, is a rare autosomal recessive disorder characterized by alacrima, achalasia, adrenal insufficiency and autonomic instability caused by mutation in the AAAS gene on 12q13. Recently, it has been reported that mutations in GMPPA cause alacrima, achalasia, and mental retardation syndrome (AAMR), that shows similarity to the triple A syndrome.

## Genes
  (AAA) AAAS (aladin WD repeat nucleoporin)
  (AAMR) GMPPA (GDP-mannose pyrophosphorylase A)

## Subgroups
  Alacrima, achalasia, and mental retardation syndrome

## Classification
  Human diseases in ICD-11 classification > 05 Endocrine, nutritional or metabolic diseases > Endocrine diseases > Disorders of the adrenal glands or adrenal hormone system > 5A74  Adrenocortical insufficiency

## Cross-references
  ICD-11: 5A74.Y
  MeSH: C536008
  OMIM: 231550 615510

## References
  Collares CV et al. Heterogeneity in the molecular basis of ACTH resistance syndrome. Eur J Endocrinol 159:61-8 (2008) doi:10.1530/EJE-08-0079
  Ismail EA et al. Allgrove syndrome with features of familial dysautonomia: a novel mutation in the AAAS gene. Acta Paediatr 95:1140-3 (2006) PMID:16938764 [AAAS]
  Brooks BP et al. Triple-A syndrome with prominent ophthalmic features and a novel mutation in the AAAS gene: a case report. BMC Ophthalmol 4:7 (2004) PMID:15217518 [AAAS]
  Koehler K et al. Mutations in GMPPA cause a glycosylation disorder characterized by intellectual disability and autonomic dysfunction. Am J Hum Genet 93:727-34 (2013) PMID:24035193 [GMPPA]
